Regulon: amtR regulon
Species: Corynebacterium glutamicum ATCC 13032
Database: Abasy Atlas
Regulator gene: cg0986

Repressed targets (39):
- cg1296, non-ribosomal peptide synthetase module and related proteins: strong evidence
- cg1295, alpha/beta hydrolase: strong evidence
- dapD (cg1256), tetrahydrodipicolinate succinylase: strong evidence
- ureD1 (cg0119), urease accessory protein: strong evidence
- gdh (cg2280), glutamate dehydrogenase: strong evidence
- glnK (cg2260), nitrogen regulatory protein PII: strong evidence
- cg3335, malic enzyme: strong evidence
- amtB (cg2261), low affinity ammonium uptake protein: strong evidence
- glnA (cg2429), glutamine synthetase I: strong evidence
- glnD (cg2258), PII uridylyl-transferase: strong evidence
- gluD (cg2139), glutamate permease: strong evidence
- gluB (cg2137), glutamate binding protein: strong evidence
- gluC (cg2138), glutamate permease: strong evidence
- gluA (cg2136), glutamate uptake system ATP-binding protein: strong evidence
- cg2183: strong evidence
- cg1065, ABC-type branched-chain amino acid transport systems, ATPase component: strong evidence
- cg1066, ABC-type branched-chain amino acid transport systems, ATPase component: strong evidence
- oppA (cg2181), ABC-type peptide transport system, component: strong evidence
- oppB (cg2182), ABC-type peptide transport system, permease component: strong evidence
- oppD (cg2184), peptide ABC transporter ATPase: strong evidence
- hkm (cg0228), sensor histidine kinase of two-component system, fragment: weak evidence
- urtA (cg1061), ABC-type branched-chain amino acid transport systems, component: strong evidence
- amt (cg1785), high-affinity ammonia permease: strong evidence
- urtC (cg1064), branched chain amino acid ABC transporter permease: strong evidence
- urtB (cg1062), branched chain amino acid ABC transporter permease: strong evidence
- ureB (cg0114), urease subunit beta: strong evidence
- ureC (cg0115), urease subunit alpha: strong evidence
- ureA (cg0113), urease subunit gamma: strong evidence
- ureF (cg0117), urease accessory protein: strong evidence
- ureG (cg0118), urease accessory protein: strong evidence
- ureE (cg0116), urease accessory protein UreE: strong evidence
- cg1783, sarcosine oxidase-N-terminal fragment: strong evidence
- cg1784, ornithine cyclodeaminase: strong evidence
- crnT (cg0103), major facilitator superfamily permease: strong evidence
- cg1647, ABC-type multidrug transport system, permease component: weak evidence
- cg1646, ABC-type multidrug transport system, ATPase component: weak evidence
- gltB (cg0229), glutamine 2-oxoglutarate aminotransferase large SU: strong evidence
- gltD (cg0230), glutamate synthase subunit beta: strong evidence
- cg0104, creatinine deaminase: strong evidence
